Candidate Homo sapiens genes, from OCR of the figure and alias matching: HLA-F, MTR, MTAP, HOXA4, AHCY, TPH1, DDC, HLA-DRB1, CBS, C3
Candidate Mus musculus genes, from OCR of the figure and alias matching: Mtr, Mtap, Hoxa4, oh, Ahcy, Tph1, Ddc, Cbs, Meta, thf, C3

Caption: Changes in spermine metabolism related to HFS susceptibility. (A) Connections of correlations. The stacked bar charts show the connections between differentially expressed features (DEFs) from all omics datasets with spermine, serotonin, and spermidine (selected based on MOFA LF1 weight and pathway enrichment analysis). (B) Correlation network with spermine, serotonin, and spermidine, excluding DNA methylation. A spermine-spermidine-serotonin metabolite-gene correlation network was constructed. The network included only paired DEFs with significant correlations (Spearman correlation, p < 0.05) in all omics datasets, excluding DNA methylation. The relatively important DEFs are labeled with feature names. Visualization was achieved with Gephi software (v0.9.2). Node colors represent the type of omics, and node sizes represent the strength of connections between features. Red edges represent positive correlations, and green edges represent negative correlations. (C, D) Metabolism and related metabolic processes of spermine (C) and serotonin (D). Boxplots show the relative expression levels of the relevant DEFs in groups HFS0, HFS1, and HFS2/3 (from left to right). Statistical significance was set as: *p < 0.05 for HFS1 vs HFS0, HFS2/3 vs HFS0; #p < −0.05 for HFS2/3 vs HFS1 by differential expression analysis using limma.
Paper: Spermine-Related DNA Hypermethylation and Elevated Expression of Genes for Collagen Formation are Susceptible Factors for Chemotherapy-Induced Hand-Foot Syndrome in Chinese Colorectal Cancer Patients. Mingming Li, et al. Front Pharmacol. 2021;12:746910. PMC8440935, F4
Pathway figure: Spermine-Related DNA Hypermethylation and Elevated Expression of Genes for Collagen Formation are Susceptible Factors for Chemotherapy-Induced Hand-Foot Syndrome in Chinese Colorectal Cancer Patients
